Ubiquinone and other terpenoid-quinone biosynthesis in Homo sapiens
Subsystem of Human-GEM, a genome-scale metabolic model of Homo sapiens. It holds 4 reactions and 1 gene.

reaction | equation | compartment | EC | gene rule | PMID
4-hydroxybenzoate polyprenyltransferase (4-hydroxybenzoate) | 4-hydroxybenzoate + all-trans-decaprenyl-diphosphate => 3-decaprenyl-4-hydroxybenzoate + PPi | cytosol | 2.5.1.39 | UBIAD1 | -
4-hydroxybenzoate polyprenyltransferase (4-hydroxybenzoate) | 4-hydroxybenzoate + all-trans-decaprenyl-diphosphate => 3-decaprenyl-4-hydroxybenzoate + PPi | endoplasmic reticulum | 2.5.1.39 | UBIAD1 | -
4-hydroxybenzoate polyprenyltransferase (4-hydroxybenzoate) | 4-hydroxybenzoate + all-trans-decaprenyl-diphosphate => 3-decaprenyl-4-hydroxybenzoate + PPi | Golgi apparatus | 2.5.1.39 | UBIAD1 | -
4-hydroxybenzoate polyprenyltransferase (4-hydroxybenzoate) | 4-hydroxybenzoate + all-trans-decaprenyl-diphosphate => 3-decaprenyl-4-hydroxybenzoate + PPi | nucleus | 2.5.1.39 | UBIAD1 | -